Regulon: NrdR regulon
Species: Vibrio fischeri ES114
Database: RegPrecise 3
Biological process: Deoxyribonucleotide biosynthesis
Effector: Deoxyribonucleotides
Regulator family: NrdR
Regulator locus tag: VF_0699
Regulog: NrdR - Vibrionales
Regulator type: Transcription factor
Regulation mode: repressor
Size: 4 genes in 2 operons
Method: comparative genomics reconstruction; positions are relative to the first gene's start codon

Regulated operons:
Operon nrdD-nrdG
  Sites: ACCCCACATCTTGTGT at -58 (score 5); CCCCACTATTTAGTAT at -27 (score 4.9)
  nrdD (VF_A0281): Ribonucleotide reductase of class III (anaerobic), large subunit (EC 1.17.4.2)
  nrdG (VF_A0282): Ribonucleotide reductase of class III (anaerobic), activating protein (EC 1.97.1.4)
Operon nrdA-nrdB
  Sites: AATCACTATCTTGTAG at -144 (score 3.5); GCCCTATATCTTGTGT at -113 (score 5.1)
  nrdA (VF_1202): Ribonucleotide reductase of class Ia (aerobic), alpha subunit (EC 1.17.4.1)
  nrdB (VF_1201): Ribonucleotide reductase of class Ia (aerobic), beta subunit (EC 1.17.4.1)
